# INPP5K
Organism: Homo sapiens
Protein name: Inositol polyphosphate 5-phosphatase K

Ligands in cell-cell communication lists:
BDNF (Neurotrophic factor BDNF precursor form): listed by NicheNet v1; predicted
GPHA2 (Glycoprotein hormone alpha-2): listed by NicheNet v1; predicted
IL15 (Interleukin-15): listed by NicheNet v1; predicted
NECTIN3 (Nectin-3): listed by NicheNet v1; predicted
TTR (Transthyretin): listed by NicheNet v1; predicted